Text mining of the figure suggests these Homo sapiens genes: IL6, NOX4, MTOR

Caption: Role of calcium-permeable channel in cartilage destruction. Stimulated synovial cells can promote chondrocyte apoptosis by secreting inflammatory factors. At the same time, a large influx of calcium ions in chondrocytes triggers the activation of intracellular calcium ion signaling pathways (NF-κB pathway, PI3K-Akt pathway, etc.). This eventually leads to the degradation of cartilage matrix and apoptosis, pyroptosis and ferroptosis of chondrocytes (created with Biorender.com).
Paper: Calcium-Permeable Channels Cooperation for Rheumatoid Arthritis: Therapeutic Opportunities. Hong-Yu Liang, et al. Biomolecules. 2022 Oct;12(10):1383. PMC9599458, F3
Pathway figure: Calcium-Permeable Channels Cooperation for Rheumatoid Arthritis: Therapeutic Opportunities
